Data on one enzyme class from the literature (BRENDA)
Reaction: ATP + thiamine diphosphate = ADP + thiamine triphosphate

Substrates and products:
- enzymatic synthesis of thiamine triphosphate in Escherichia coli; Escherichia coli [Gigliobianco 2008]
- ATP + thiamine diphosphate -> ADP + thiamine triphosphate; Bos taurus, Cavia porcellus, Sus scrofa, Rattus norvegicus, Homo sapiens [Cooper 1986, Koyama 1985, Shikata 1986, Ruenwongsa 1977, Nishino 1983, Yamaguchi 1996]
- ATP + thiamine diphosphate <=> ADP + thiamine triphosphate; Rattus norvegicus [Itokawa 1968]
- CTP + thiamine diphosphate -> CDP + thiamine triphosphate (6% of the activity with ATP); Bos taurus [Nishino 1983]

Metals and ions:
- Co2+ (about 50% of the activation with Mg2+); Bos taurus [Nishino 1983]
- Fe2+ (30 mM FeCl2, maximal activation of approximately 30%); Homo sapiens [Yamaguchi 1996]
- Fe3+ (30 mM FeCl32, maximal activation of approximately 30%); Homo sapiens [Yamaguchi 1996]
- Mg2+ (required); Bos taurus, Cavia porcellus, Sus scrofa [Cooper 1986, Koyama 1985, Shikata 1986, Nishino 1983]
- Mn2+ (about 50% of the activation with Mg2+); Bos taurus [Nishino 1983]

Activators (+):
- a low molecular weight cofactor is required; Bos taurus [Nishino 1983]
- Creatine (the enzyme is dependent on creatine); Sus scrofa [Shikata 1986]

Inhibitors (-):
- HgCl2 (10 mM, complete inhibition); Homo sapiens [Yamaguchi 1996]
- NEM (10 mM, 64% inhibition); Bos taurus [Cooper 1986, Nishino 1983]
- PCMB (0.5 mM, 79.5% inhibition); Bos taurus [Cooper 1986, Nishino 1983]
- PCMB (10 mM, complete inhibition); Homo sapiens [Yamaguchi 1996]

KM:
- 0.01 mM for ATP; Cavia porcellus [Koyama 1985]
- 0.6 mM for ATP (pH 7.4, 37°C); Bos taurus [Nishino 1983]
- 1.1 mM for thiamine diphosphate; Cavia porcellus [Koyama 1985]

Specific activity:
- thiamine triphoshate accumulation in response to amino acid starvation, controverse mechanism of synthesis dicussed, adenylate kinase-independent accumulation of thiamine triphosphate, heat-sensitive CV2 strain of Escherichia coli accumulates thiamine triphosphate despite full inactivation of adenylate cyclase and subsequent decrease of cellular ATP, ATP-dependent mechanisms for thiamine triphosphate synthesis not favoured since large accumulation also observed during energy stress where ATP is low; Escherichia coli [Gigliobianco 2008]

Localisation:
- cytosol; Cavia porcellus, Sus scrofa [Koyama 1985, Shikata 1986]
- microsome; Rattus norvegicus [Itokawa 1968]
- mitochondrion (primarily localized in); Rattus norvegicus [Itokawa 1968]

Source tissue:
- brain; Rattus norvegicus, Cavia porcellus [Itokawa 1968, Koyama 1985]
- brain (cortex); Bos taurus [Cooper 1986, Nishino 1983]
- erythrocyte; Homo sapiens [Yamaguchi 1996]
- heart; Cavia porcellus [Koyama 1985]
- liver; Rattus norvegicus [Ruenwongsa 1977]
- skeletal muscle; Cavia porcellus, Sus scrofa [Koyama 1985, Shikata 1986]

Molecular weight:
- 103000 Da; Bos taurus [Cooper 1986]

pH optimum:
- 11; Cavia porcellus [Koyama 1985]
- 6-6.5; Rattus norvegicus [Ruenwongsa 1977]
- 7.5 (in Tris-HCl buffer slightly higher activity than in phosphate buffer); Bos taurus [Cooper 1986, Nishino 1983]

Temperature optimum:
- 25 °C; Cavia porcellus [Koyama 1985]

pI:
- 5.1 (isoelectric focusing); Bos taurus [Nishino 1983]

Purification:
- partial; Cavia porcellus [Koyama 1985]

Enzyme: EC 2.7.4.15: thiamine-diphosphate kinase.
Class: Transferases > Transferring phosphorus-containing groups > Phosphotransferases with a phosphate group as acceptor
Synonyms: ATP:thiamin-diphosphate phosphotransferase, kinase (phosphorylating), thiamin diphosphate, kinase, thiamin diphosphate (phosphorylating), protein bound thiamin diphosphate:ATP phosphoryltransferase, TDP kinase, thiamin diphosphate kinase, thiamin diphosphate phosphotransferase, thiamin pyrophosphate kinase, thiamin-diphosphate kinase, thiamine diphosphate kinase, thiamine pyrophosphate-ATP phosphoryltransferase
KEGG pathways: Thiamine metabolism
MetaCyc pathways: thiamine triphosphate metabolism
Protein:
- Rattus norvegicus, Bos taurus, Cavia porcellus, Sus scrofa, Homo sapiens [Itokawa 1968, Cooper 1986, Koyama 1985, Shikata 1986, Ruenwongsa 1977, Nishino 1983, Yamaguchi 1996]
- BL21 strain and heat-sensitive CV2, CGSC 4682 strain; Escherichia coli [Gigliobianco 2008]
Names used:
- thiamine diphosphate kinase; Escherichia coli [Gigliobianco 2008]

References:
[Itokawa 1968] Itokawa, Y.; Cooper, J.R. The enzymatic synthesis of triphosphothiamin (1968), Biochim. Biophys. Acta, 158, 180-182.
[Cooper 1986] Cooper, J.R.; Nishino, K. Enzymatic synthesis of thiamin triphosphate (1986), Methods Enzymol., 122, 24-29.
[Koyama 1985] Koyama, S.; Egi, Y.; Shikata, H.; Yamada, K.; Kawasaki, T. Existence in animal tissues of adenosine triphosphate thiamin diphosphate phosphotransferase [EC 2.7.4.15] (1985), Biochem. Int., 11, 371-380.
[Shikata 1986] Shikata, H.; Koyama, S.; Egi, Y.; Yamada, K.; Kawasaki, T. Identification of creatine as a cofactor of thiamin-diphosphate kinase (1986), FEBS Lett., 201, 101-104.
[Ruenwongsa 1977] Ruenwongsa, P.; Cooper, J.R. The role of bound thiamine pyrophosphate in the synthesis of thiamine triphosphate in rat liver (1977), Biochim. Biophys. Acta, 482, 64-70.
[Nishino 1983] Nishino, K.; Itokawa, Y.; Nishino, N.; Piros, K.; Cooper, J.R. Enzyme system involved in the synthesis of thiamin triphosphate. I. Purification and characterization of protein-bound thiamin diphosphate: ATP phosphoryltransferase (1983), J. Biol. Chem., 258, 11871-11878.
[Yamaguchi 1996] Yamaguchi, T.; Uchimura, K.; Mishiro, N.; Watanabe, K. Evidence for the presence of thiamin diphosphate kinase in human erythrocytes (1996), JPN. J. Toxicol. Environ. Health, 42, 524-528.
[Gigliobianco 2008] Gigliobianco, T.; Lakaye, B.; Makarchikov, A.F.; Wins, P.; Bettendorff, L. Adenylate kinase-independent thiamine triphosphate accumulation under severe energy stress in Escherichia coli (2008), BMC Microbiol., 8, 16.